Guanosine Monophosphate
Mus musculus, Comparative Toxicogenomics Database, MeSH D006157

Interactions in context:
- [NR1I2 protein affects the susceptibility to Pregnenolone Carbonitrile] which affects the abundance of Guanosine Monophosphate (PMID 38971454)

Effects on cell and tissue processes:
- [2-chloroethyl ethyl sulfide affects metabolic process] which results in increased abundance of Guanosine Monophosphate, in Plasma (PMID 34534560)
- Guanosine Monophosphate promotes the reaction [Glutathione affects swimming behavior] (PMID 32707044)
